Curated lipid reactions of one Homo sapiens enzyme (SwissLipids):

- (2E)-hexadecenoyl-CoA + H+ + NADPH => NADP+ + hexadecanoyl-CoA [RHEA:36144]
- (2E)-tetradecenoyl-CoA + NADPH + H+ => tetradecanoyl-CoA + NADP+ [RHEA:44969]
- NADPH + H+ + (2E)-dodecenoyl-CoA => dodecanoyl-CoA + NADP+ [RHEA:44965]
- NADPH + H+ + (2E)-decenoyl-CoA => decanoyl-CoA + NADP+ [RHEA:44961]
- NADPH + (2E)-octenoyl-CoA + H+ => NADP+ + octanoyl-CoA [RHEA:44953]
- (2E)-hexenoyl-CoA + NADPH + H+ => hexanoyl-CoA + NADP+ [RHEA:44957]
- (2E)-butenoyl-CoA + NADPH + H(+) => butanoyl-CoA + NADP(+) [RHEA:27908]
- (2E)-hexadecenoyl-[ACP] + H+ + NADPH => hexadecanoyl-[ACP] + NADP+ [RHEA:41913]
- NADPH + H+ + (2E)-tetradecenoyl-[ACP] => tetradecanoyl-[ACP] + NADP+ [RHEA:41897]
- (2E)-dodecenoyl-[ACP] + NADPH + H+ => NADP+ + dodecanoyl-[ACP] [RHEA:41881]
- (2E)-decenoyl-[ACP] + H+ + NADPH => decanoyl-[ACP] + NADP+ [RHEA:41865]
- H+ + (2E)-octenoyl-[ACP] + NADPH => octanoyl-[ACP] + NADP+ [RHEA:41849]
- NADPH + (2E)-hexenoyl-[ACP] + H+ => hexanoyl-[ACP] + NADP+ [RHEA:41833]
- H+ + NADPH + (2E)-butenoyl-[ACP] => NADP+ + butanoyl-[ACP] [RHEA:41813]

Name of this entry: MECR (Enoyl-[acyl-carrier-protein] reductase, mitochondrial, Q9BV79), Homo sapiens.